MNXR203746: reaction in the MetaNetX namespace

Reaction: (2S)-3-(4-methoxyphenyl)-2-[(3S)-3-(methylamino)-8-oxo-1-azaspiro[4.5]decan-1-yl]propanal (MNXM1412646) = (1S,3S,6S,7S,8R)-7-hydroxy-6-[(4-methoxyphenyl)methyl]-3-(methylamino)-5-azatricyclo[6.3.1.0(1,5)]dodecan-9-one (MNXM1412648)
Mass and charge balanced.
Compounds:
- (2S)-3-(4-methoxyphenyl)-2-[(3S)-3-(methylamino)-8-oxo-1-azaspiro[4.5]decan-1-yl]propanal (MNXM1412646; chebi:233179), C20H29N2O3, charge 1, SMILES C[NH2+][C@@H]1CN([C@H](C=O)CC2=CC=C(OC)C=C2)C2(CCC(=O)CC2)C1
- (1S,3S,6S,7S,8R)-7-hydroxy-6-[(4-methoxyphenyl)methyl]-3-(methylamino)-5-azatricyclo[6.3.1.0(1,5)]dodecan-9-one (MNXM1412648; chebi:233181), C20H29N2O3, charge 1, SMILES C[NH2+][C@@H]1CN2[C@@H](CC3=CC=C(OC)C=C3)[C@@H](O)[C@H]3C[C@@]2(CCC3=O)C1

The same reaction in each source database:
- Rhea 83607: (2S)-3-(4-methoxyphenyl)-2-[(3S)-3-(methylamino)-8-oxo-1-azaspiro[4.5]decan-1-yl]propanal = (1S,3S,6S,7S,8R)-7-hydroxy-6-[(4-methoxyphenyl)methyl]-3-(methylamino)-5-azatricyclo[6.3.1.0(1,5)]dodecan-9-one
